MNXR134387: reaction in the MetaNetX namespace

Reaction: (R)-3-(indol-3-yl)lactate + H(+) + O2 + NADPH = 3-(6-hydroxyindol-3-yl)lactate + NADP(+) + H2O
Mass and charge balanced.
Compounds:
- (R)-3-(indol-3-yl)lactate (MNXM1363665; chebi:55529), C11H10NO3, charge -1, SMILES O=C([O-])[C@H](O)CC1=CNC2=C1C=CC=C2
- H(+) (MNXM1; mnx:PROTON), H, charge 1, SMILES [H+]
- O2 (MNXM735438; chebi:15379), O2, charge 0, SMILES O=O
- NADPH (MNXM738702; chebi:57783), C21H26N7O17P3, charge -4, SMILES NC(=O)C1=CN([C@@H]2O[C@H](COP(=O)([O-])OP(=O)([O-])OC[C@H]3O[C@@H](N4C=NC5=C4N=CN=C5N)[C@H](OP(=O)([O-])[O-])[C@@H]3O)[C@@H](O)[C@H]2O)C=CC1
- 3-(6-hydroxyindol-3-yl)lactate (MNXM14502; chebi:27524), C11H10NO4, charge -1, SMILES O=C([O-])C(O)CC1=CNC2=C1C=CC(O)=C2
- NADP(+) (MNXM5; chebi:58349), C21H25N7O17P3, charge -3, SMILES NC(=O)C1=CC=C[N+]([C@@H]2O[C@H](COP(=O)([O-])OP(=O)([O-])OC[C@H]3O[C@@H](N4C=NC5=C4N=CN=C5N)[C@H](OP(=O)([O-])[O-])[C@@H]3O)[C@@H](O)[C@H]2O)=C1
- H2O (WATER; mnx:WATER), H2O, charge 0, SMILES [H]O[H]
EC numbers: 1.14.13.-

The same reaction in each source database:
- ModelSEED rxn02701: NADPH + O2 + H+ + Indolelactate = H2O + NADP + 6-Hydroxyindolelactate
